A compound

Properties
Formula: C18H28O3
Exact mass: 292.2038
Mol weight: 292.41

Reactions
8-[(1R,2R)-3-Oxo-2-{(Z)-pent-2-enyl}cyclopentyl]octanoate + NADP+ <=> this compound + NADPH + H+ (R12992, EC 1.3.1.42)

Classification
Lipids > FA  Fatty acyls > FA02 Octadecanoids > FA0201 12-oxophytodienoic acid metabolites

The compound described above: (9R,13R)-12-Oxo-phytodienoic acid
KEGG compound C13816
Also called: (9R,13R)-12-Oxo-phyto-10Z,15Z-dienoic acid; (10Z,15Z)-(9R,13R)-12-Oxophyto-10,15-dienoic acid; (15Z)-12-Oxophyto-10,15-dienoate; (9R,13R)-OPDA

Cross-references
PubChem: 854061
NIKKAJI: J1.962.683K
